MNXR150573: CYP79B1

Reaction: N-hydroxy-L-tryptophan (MNXM2703) + an oxidized flavin (MNXM729100) + H2O (WATER) = a reduced flavin (MNXM728238) + O2 (MNXM735438) + L-tryptophan (MNXM741553)
Not balanced or not checked.

The same reaction in each source database:
- MetaCyc RXN-12061 (CYP79B1; CYP79B2; CYP79B3; L-tryptophan,NADPH:oxygen oxidoreductase (N-hydroxylating); tryptophan N-hydroxylase): L-tryptophan + dioxygen + a reduced [NADPH-hemoprotein reductase] => N2-hydroxy-L-tryptophan + an oxidized [NADPH-hemoprotein reductase] + H2O + H+
